RAB37 (RAB37, member RAS oncogene family)
Signalling relations curated in SPIKE. Organism: Homo sapiens.

Member of: Rab GTPases (family)
Upstream: CREB1 activates (+) RAB37 by transcription regulation. CREB1 TF target genes [Sherman 2010, PMID 20864035]
Interacts with: RAB5A (IP) [PMID 16189514]; EWSR1 (IP) [PMID 16189514, 16713569]